Network: ALG12 deficiency in N-glycan precursor biosynthesis
KEGG network element N00660, Homo sapiens
Type: Variant

## Definition
G00006+Man-P-Dol -- ALG3 >> ALG9 >> ALG12*

## Steps
1) G00006+Man-P-Dol ((GlcNAc)2 (Man)5 (PP-Dol)1+Dolichyl phosphate D-mannose) is processed by ALG3, then ALG9.
2) The mutant ALG12* fails to act on the product of ALG9.

## Variants
  79087v1  ALG12 deficiency

## Metabolites
  G00006
  Man-P-Dol (G10617)

## Genes
  ALG3; ALG3, alpha-1,3- mannosyltransferase (GeneID 10195)
  ALG9; ALG9, alpha-1,2-mannosyltransferase (GeneID 79796)
  ALG12; ALG12, alpha-1,6-mannosyltransferase (GeneID 79087)

## Network maps
  N-Glycan biosynthesis (nt06015)

## Pathways
  N-Glycan biosynthesis (hsa00510)

## Diseases
  Congenital disorders of glycosylation type I (H00118)

## References
  Chantret I et al. Congenital disorders of glycosylation type Ig is defined by a deficiency in dolichyl-P-mannose:Man7GlcNAc2-PP-dolichyl mannosyltransferase. J Biol Chem 277:25815-22 (2002) doi:10.1074/jbc.M203285200
